MNXR174373: glycogen alpha-1,6-glucanohydrolase

Reaction: D-maltose = H2O
Not balanced or not checked.
Compounds:
- D-maltose (MNXM1106000; chebi:17306), C12H22O11, charge 0, SMILES OC[C@H]1O[C@H](O[C@H]2[C@H](O)[C@@H](O)C(O)O[C@@H]2CO)[C@H](O)[C@@H](O)[C@@H]1O
- H2O (WATER; mnx:WATER), H2O, charge 0, SMILES [H]O[H]
EC numbers: 3.2.1.-; 3.2.1.2 (beta-amylase); 3.2.1.68 (isoamylase)

The same reaction in each source database:
- ModelSEED rxn17983 (glycogen alpha-1,6-glucanohydrolase; 3.2.1.68-RXN.c; debranching enzyme; glycogen 6-alpha-D-glucanohydrolase; isoamylase): H2O = Maltose
- ModelSEED rxn22843 (RXN-12384.d; debranching enzyme; glycogen 6-alpha-D-glucanohydrolase; glycogen alpha-1,6-glucanohydrolase; isoamylase): H2O = Maltose
